T-box(Met) regulon
Clostridium scindens ATCC 35704, RegPrecise 3

Biological process: Amino acid metabolism
Effector: Met-tRNA
Regulator family: RF00230
Regulog: T-box(Met) - Clostridiaceae
Regulator type: RNA regulatory element
Size: 1 genes in 1 operons
Method: comparative genomics reconstruction; positions are relative to the first gene's start codon

Regulated operons:
- metS. Element: CAAACGCAGTGACGG... at -366 (score 50.7). Genes: metS (CLOSCI_03024): Methionyl-tRNA synthetase (EC 6.1.1.10).
